Mir711 (MGI:MGI:3629883)
Organism: Mus musculus
Type: Gene Ontology causal activity model

Annotated activities:
- Mir711 acts causally upstream of or within sensory perception of sound [PMID 23646144]
- Mir711 acts causally upstream of or within response to oxygen levels [PMID 18723672]